Pathway: thiamine diphosphate biosynthesis
Organism: Escherichia coli (strain K12)

Class: Cofactor biosynthesis

Member: Phosphomethylpyrimidine synthase, gene thiC (b3994), UniProt P30136, EC 4.1.99.17
  5-amino-1-(5-phospho-beta-D-ribosyl)imidazole + S-adenosyl-L-methionine = 4-amino-2-methyl-5-(phosphooxymethyl)pyrimidine + CO + 5'-deoxyadenosine + formate + L-methionine + 3 H(+) [RHEA:24840]
  Cofactors: [4Fe-4S] cluster
  Function: Catalyzes the synthesis of the hydroxymethylpyrimidine phosphate (HMP-P) moiety of thiamine from aminoimidazole ribotide (AIR) in a radical S-adenosyl-L-methionine (SAM)-dependent reaction.
  Evidence for the pathway: by sequence model
Member: Sulfur carrier protein ThiS adenylyltransferase, gene thiF (b3992), UniProt P30138, EC 2.7.7.73
  [ThiS sulfur-carrier protein]-C-terminal Gly-Gly + ATP + H(+) = [ThiS sulfur-carrier protein]-C-terminal Gly-Gly-AMP + diphosphate [RHEA:43344] PMID:9632726
  Cofactors: Zn(2+)
Member: Thiazole synthase, gene thiG (b3991), UniProt P30139, EC 2.8.1.10
  [ThiS sulfur-carrier protein]-C-terminal-Gly-aminoethanethioate + 2-iminoacetate + 1-deoxy-D-xylulose 5-phosphate = [ThiS sulfur-carrier protein]-C-terminal Gly-Gly + 2-[(2R,5Z)-2-carboxy-4-methylthiazol-5(2H)-ylidene]ethyl phosphate + 2 H2O + H(+) [RHEA:26297]
  Location: Cytoplasm
  Function: Catalyzes the rearrangement of 1-deoxy-D-xylulose 5-phosphate (DXP) to produce the thiazole phosphate moiety of thiamine. Sulfur is provided by the thiocarboxylate moiety of the carrier protein ThiS. In vitro, sulfur can be provided by H(2)S.
Member: 2-iminoacetate synthase, gene thiH (b3990), UniProt P30140, EC 4.1.99.19
  L-tyrosine + S-adenosyl-L-methionine + NADPH = 2-iminoacetate + 4-methylphenol + 5'-deoxyadenosine + L-methionine + NADP(+) [RHEA:26361] PMID:17403671, PMID:17969213
  Cofactors: [4Fe-4S] cluster
  Function: Catalyzes the radical-mediated cleavage of tyrosine to 2-iminoacetate and 4-cresol.
Member: tRNA sulfurtransferase, gene thiI (b0423), UniProt P77718, EC 2.8.1.4
  [ThiI sulfur-carrier protein]-S-sulfanyl-L-cysteine + a uridine in tRNA + 2 reduced [2Fe-2S]-[ferredoxin] + ATP + H(+) = [ThiI sulfur-carrier protein]-L-cysteine + a 4-thiouridine in tRNA + 2 oxidized [2Fe-2S]-[ferredoxin] + AMP + diphosphate [RHEA:24176] PMID:10753862
  [ThiS sulfur-carrier protein]-C-terminal Gly-Gly-AMP + S-sulfanyl-L-cysteinyl-[cysteine desulfurase] + AH2 = [ThiS sulfur-carrier protein]-C-terminal-Gly-aminoethanethioate + L-cysteinyl-[cysteine desulfurase] + A + AMP + 2 H(+) [RHEA:43340] PMID:10753862
  Location: Cytoplasm
Member: Sulfur carrier protein ThiS, gene thiS (b4407), UniProt O32583
  Function: Is the sulfur donor in the synthesis of the thiazole phosphate moiety of thiamine phosphate.

Sub-pathway: 4-amino-2-methyl-5-diphosphomethylpyrimidine from 5-amino-1-(5-phospho-D-ribosyl)imidazole
Step 2 of 3: Hydroxymethylpyrimidine/phosphomethylpyrimidine kinase, gene thiD (b2103), UniProt P76422, EC 2.7.1.49, 2.7.4.7
  4-amino-5-hydroxymethyl-2-methylpyrimidine + ATP = 4-amino-2-methyl-5-(phosphooxymethyl)pyrimidine + ADP + H(+) [RHEA:23096] PMID:10075431
  4-amino-2-methyl-5-(phosphooxymethyl)pyrimidine + ATP = 4-amino-2-methyl-5-(diphosphooxymethyl)pyrimidine + ADP [RHEA:19893] PMID:10075431
Step 3 of 3: Hydroxymethylpyrimidine/phosphomethylpyrimidine kinase, gene thiD (b2103), UniProt P76422, EC 2.7.1.49, 2.7.4.7
  4-amino-5-hydroxymethyl-2-methylpyrimidine + ATP = 4-amino-2-methyl-5-(phosphooxymethyl)pyrimidine + ADP + H(+) [RHEA:23096] PMID:10075431
  4-amino-2-methyl-5-(phosphooxymethyl)pyrimidine + ATP = 4-amino-2-methyl-5-(diphosphooxymethyl)pyrimidine + ADP [RHEA:19893] PMID:10075431

Sub-pathway: 4-methyl-5-(2-phosphoethyl)-thiazole from 5-(2-hydroxyethyl)-4-methylthiazole
Step 1 of 1: Hydroxyethylthiazole kinase, gene thiM (b2104), UniProt P76423, EC 2.7.1.50
  5-(2-hydroxyethyl)-4-methylthiazole + ATP = 4-methyl-5-(2-phosphooxyethyl)-thiazole + ADP + H(+) [RHEA:24212] PMID:2542220
  Cofactors: Mg(2+)
  Evidence for the pathway: experimental (PMID:2542220)

Sub-pathway: thiamine phosphate from 4-amino-2-methyl-5-diphosphomethylpyrimidine and 4-methyl-5-(2-phosphoethyl)-thiazole
Step 1 of 1: Thiamine-phosphate synthase, gene thiE (b3993), UniProt P30137, EC 2.5.1.3
  2-[(2R,5Z)-2-carboxy-4-methylthiazol-5(2H)-ylidene]ethyl phosphate + 4-amino-2-methyl-5-(diphosphooxymethyl)pyrimidine + 2 H(+) = thiamine phosphate + CO2 + diphosphate [RHEA:47844]
  2-(2-carboxy-4-methylthiazol-5-yl)ethyl phosphate + 4-amino-2-methyl-5-(diphosphooxymethyl)pyrimidine + 2 H(+) = thiamine phosphate + CO2 + diphosphate [RHEA:47848]
  4-methyl-5-(2-phosphooxyethyl)-thiazole + 4-amino-2-methyl-5-(diphosphooxymethyl)pyrimidine + H(+) = thiamine phosphate + diphosphate [RHEA:22328]
  Cofactors: Mg(2+)
  Function: Condenses 4-methyl-5-(beta-hydroxyethyl)thiazole monophosphate (THZ-P) and 2-methyl-4-amino-5-hydroxymethyl pyrimidine pyrophosphate (HMP-PP) to form thiamine monophosphate (TMP).

Sub-pathway: thiamine phosphate from thiamine
Step 1 of 1: Thiamine kinase, gene thiK (b1106), UniProt P75948, EC 2.7.1.89
  thiamine + ATP => thiamine phosphate + ADP + H(+) [RHEA:12012] PMID:15150256
  Evidence for the pathway: experimental (PMID:15150256)

Sub-pathway: thiamine diphosphate from thiamine phosphate
Step 1 of 1: Thiamine-monophosphate kinase, gene thiL (b0417), UniProt P0AGG0, EC 2.7.4.16
  thiamine phosphate + ATP = thiamine diphosphate + ADP [RHEA:15913] PMID:4567662
  Regulation: Is markedly activated by the monovalent cations K(+), NH(4)(+), and Rb(+). Is significantly inhibited by ADP, AMP, p-chloromercuribenzoate, N-ethylmaleimide, pyrophosphate, and EDTA.
